Glycine regulon
Photobacterium profundum SS9, RegPrecise 3

Biological process: Glycine metabolism
Effector: Glycine
Regulator family: RF00504
Regulog: Glycine - Vibrionales
Regulator type: RNA regulatory element
Size: 1 genes in 1 operons
Method: comparative genomics reconstruction; positions are relative to the first gene's start codon

Regulated operons:
- glyP. Element: TGAAGATAGCAGGAG... at -375 (score 26.3); GAGGAGCCTCTGGAG... at -197 (score 73.3). Genes: glyP (PBPRA2132): Sodium/glycine symporter GlyP.
